Candidate Homo sapiens genes, from OCR of the figure and alias matching: CCL5, CCL2, CXCL12, CXCL1, TLR2, ATM, STAT1, MT-CO2

Caption: Impact of nitric oxide (NO) in senescence-mediated signaling pathways. NO plays important roles in different senescence-associated secretory phenotype (SASP) signaling pathways. Exogenous and endogenous NO can cause DNA damage that can lead to protein kinase ataxia-telangiectasia-mutated protein (ATM) and Chk2 activation, or NF-κB activation and interleukin 6 (IL-6)/IL-8 gene transcription. All these changes can induce the initiation of cellular senescence programs. NO is also able to induce direct modifications in NF-κB, either by S-nitrosylating both p60/p65 NF-κB subunits and leading to SASP gene transcription inhibition, or by S-nitrosylating the NF-κB kinase inhibitor subunit α (IKKα), which results in NF-κB inhibition. S-nitrosylation can also affect the c-Jun N-terminal kinase (JNK) signaling pathway by leading to the inhibition of its activation. Moreover, cyclooxygenase 2 (COX2), a prostaglandin E2 (PGE2) secretion inducer, is also an NO target. The S-nitrosylation of COX2 stimulates its activity and induces anti-tumor immunity suppression. Another group of SASP factors altered by NO are chemokines such as CCL2, CCL5, CXCL1 and CXCL12, which can transcriptionally and translationally be decreased in response to NO donors, thus reducing immune cell recruitment.
Paper: Senescence and Cancer: Role of Nitric Oxide (NO) in SASP. Nesrine Mabrouk, et al. Cancers (Basel). 2020 May;12(5):1145. PMC7281185, F1
Pathway figure: Impact of nitric oxide (NO) in senescence-mediated signaling pathways
